# CAMKK1
Organism: Homo sapiens
Identifier: Q8N5S9
Protein name: Calcium/calmodulin-dependent protein kinase kinase 1

Regulation collected from pathway and interaction resources:
CALM3 (Calmodulin-3) activates CAMKK1 [HINT, SIGNOR; PMID 33961781, 35271311, 10770941]
CAMK4 (Calcium/calmodulin-dependent protein kinase type IV) acts on CAMKK1 [HPRD, PhosphoPoint; PMID 7615569, 8621423, 9705275]
PRKACA (cAMP-dependent protein kinase catalytic subunit alpha) inhibits (majority of sources) or activates CAMKK1 [HPRD, Kinexus, PhosphoNetworks, PhosphoSite, SIGNOR, Wang, iPTMnet, phosphoELM; PMID 10187789, 11574070, 11574071]
CALM1 (Calmodulin-1) activates CAMKK1 [HPRD, SIGNOR; PMID 7642608, 10770941]
CAMK1 (Calcium/calmodulin-dependent protein kinase type 1) activates CAMKK1 [HPRD, Kinexus, PhosphoPoint, Wang; PMID 10187789, 9705275]
AKT1 (RAC-alpha serine/threonine-protein kinase) acts on CAMKK1 [HPRD, PhosphoPoint; PMID 10833263]
CALM2 (Calmodulin-2) activates CAMKK1 [SIGNOR; PMID 10770941]
CAMK1D (Calcium/calmodulin-dependent protein kinase type 1D) acts on CAMKK1 [HPRD, PhosphoPoint; PMID 12935886]
SGK1 (Serine/threonine-protein kinase Sgk1) acts on CAMKK1 [HPRD, PhosphoPoint; PMID 12628440]
Signalling regulators without a cited paper, each activates CAMKK1: AURKB, CAMK2G, CAMKK2, CDK4, CDK5, CDK6, CDK7, CLK2, CSNK2A2, DCLK1, DYRK2, DYRK4, HIPK1, HIPK4, MAP3K11, MAP3K8, NRBP2, PAK1, PRKAA2, PRKCD, RPS6KA2, RPS6KA5, RPS6KB1, SRPK2, STK17A, WEE1 [PhosphoNetworks, Wang]; BMPR1B, BTK, DDR1, DYRK1B, FGFR4, PIK3R4, PINK1, PRP4K, STK11, STK4, TGFBR2, TNK2, TRIB3 [Wang]
Signalling regulators without a cited paper, each acts on CAMKK1: PRKX, PRKY [HPRD, PhosphoSite, phosphoELM]
Phosphorylation at Ser52 by PRKACA [KEA; PMID 11574070]
Phosphorylation at Ser74 by PRKACA [HPRD, KEA, PhosphoNetworks, PhosphoSite; PMID 10187789, 11574070]
Phosphorylation at Thr108 by PRKACA [HPRD, KEA, PhosphoNetworks, PhosphoSite, SIGNOR, phosphoELM; PMID 10187789, 11574070]; CAMK1 [KEA; PMID 10187789]; PRKX [HPRD, PhosphoSite, phosphoELM]; PRKY [HPRD, PhosphoSite, phosphoELM]
Phosphorylation at Ser458 by PRKACA [KEA, PhosphoNetworks; PMID 10187789, 11574070]
Phosphorylation at Ser475 by PRKACA [KEA, PhosphoNetworks, PhosphoSite; PMID 11574070]
Phosphorylation at Ser496 by PRKACA [KEA; PMID 10187789, 11574070]
Phosphorylation at Ser513 by PRKACA [HPRD, KEA, PhosphoSite; PMID 11574070]
Binding partners, no direction known: YWHAH [DOMINO, HINT, IntAct, SPIKE; PMID 18242179, 32707033, 36931259]

Intercellular roles and location: intracellular, receptor